LINC02351 (Homo sapiens): relations recorded in Comparative Toxicogenomics Database

LINC02351 is affected by Aflatoxin B2 alpha [PMID 30157460]; aflatoxin B1 [PMID 30157460]; benzo[a]pyrene [PMID 30157460]; benzo[e]pyrene [PMID 30157460]; methapyrilene [PMID 30157460].